Organism: Homo sapiens

Ligands in cell-cell communication lists:
1. GNAI2 (Guanine nucleotide-binding protein G(i) subunit alpha-2): listed by CellTalkDB, EMBRACE (via LIANA), LIANA consensus, LRdb, OmniPath ligrecextra, Ramilowski 2015, iTALK; putative; inhibition; PMID 32196115
2. GNAS (Protein ALEX): listed by CellTalkDB, EMBRACE (via LIANA), LIANA consensus, LRdb, OmniPath ligrecextra, Ramilowski 2015, iTALK; putative; stimulation; PMID 32196115, 9228084, 21406690

Receptor: ADCY7
Protein name: Adenylate cyclase type 7